RPL21P16 (Homo sapiens): relations recorded in Comparative Toxicogenomics Database

RPL21P16 is affected by chloropicrin [PMID 26352163]; isobutanol [PMID 29432896].